RGS20: pathway-derived functional interactions
Reactome functional interaction network. Organism: Homo sapiens.

- RGS20 acts on [activation, same complex, shared input] GNAI1, GNAI2, GNAI3, GNAT3, GNAZ.